Curated chemical-gene interactions, Comparative Toxicogenomics Database
Organism: Homo sapiens

The compound results in increased expression of protein:
- CDH2, MMP2, MMP9, SNAI1 (PMID 37308018)

Effects on cell and tissue processes:
- [the compound results in increased positive regulation of epithelial to mesenchymal transition] which affects negative regulation of cell migration, in MDA-MB-231 Cells (PMID 37308018)
- the compound results in increased positive regulation of cell migration, in MDA-MB-231 Cells (PMID 37308018)
- Wortmannin inhibits the reaction [the compound results in increased positive regulation of cell migration], in MDA-MB-231 Cells (PMID 37308018)
- the compound results in increased positive regulation of epithelial to mesenchymal transition, in MDA-MB-231 Cells (PMID 37308018)

Compound: bisphenol P (MeSH C000730470)
